Organism: Salmonella typhimurium
Source: iPTMnet
Note: the organism is that of the substrates

Substrates (acetylation sites) (1):
- acs: K609 (UniProt); PMID 12493915

Enzyme: Pat
